Curated chemical-gene interactions, Comparative Toxicogenomics Database
Organism: organism not stated

Interactions in context:
- the compound results in decreased activity of [CNGA1 protein binds to CNGB1 protein] (PMID 21634421)
- the compound promotes the reaction [NEDD8 protein binds to HNRNPA1 protein] (PMID 34822839)
- the compound inhibits the reaction [Batrachotoxins binds to SCN9A protein] (PMID 21634377)

Effects on cell and tissue processes:
- the compound results in decreased leukocyte chemotaxis, in Macrophages (PMID 15032623)
- the compound results in decreased leukocyte chemotaxis, in Neutrophils (PMID 15032623)
- the compound results in decreased macrophage activation, in Macrophages (PMID 15032623)
- the compound results in decreased neutrophil activation, in Neutrophils (PMID 15032623)
- the compound results in increased protein neddylation, in Skin, Cell Line, Tumor (PMID 34822839)
- [the compound results in increased protein neddylation] promotes the reaction [NEDD8 protein binds to HNRNPA1 protein], in Skin, Cell Line, Tumor (PMID 34822839)

Compound: Tetracaine (MeSH D013748)
